Olfr153 (MGI:MGI:1313138)
Organism: Mus musculus
Type: Gene Ontology causal activity model

Annotated activities:
- Or5w22 acts causally upstream of or within G protein-coupled receptor signaling pathway [PMID 14611657]
- Or5w22 acts causally upstream of or within sensory perception of smell [PMID 14611657]
- Or5w22 has olfactory receptor activity [PMID 14611657]
Other statements:
- Or5w22 (located in membrane) [PMID 14611657]